Target: KIF3B
Organism: Homo sapiens
Identifier: O15066
Protein name: Kinesin-like protein KIF3B

Regulation collected from pathway and interaction resources:
MAP3K10 (Mitogen-activated protein kinase kinase kinase 10) acts on KIF3B [HPRD, PhosphoPoint; PMID 9427749]
AR (Androgen receptor) regulates transcription of KIF3B [HTRIdb; PMID 20610535]
FOXP3 (Forkhead box protein P3) regulates transcription of KIF3B [HTRIdb; PMID 20554955]
Binding partners, no direction known: APP [HINT, InnateDB; PMID 21244100, 21832049]; KIF3A [HINT, HPRD; PMID 26496610, 33961781, 35271311, 7559760]; KIFAP3 [HINT, HPRD, IntAct, SPIKE; PMID 16298999, 26496610, 33961781, 35271311, 9506951, 16713569]; LMO4 [HPRD, SPIKE; PMID 15231748]

Intercellular roles and location: intracellular